Glycosyl hydrolase 22
Organism: Homo sapiens
Source: UniProt family, family

Members (8):
- LALBA, LYZ, LYZL1, LYZL2, LYZL4, LYZL6, SPACA3, SPACA5B